Ortholog: aspartate aminotransferase, cytoplasmic
KEGG ortholog K14454
Symbol: GOT1, AAT2
EC: 2.6.1.1

[Reactions catalysed]
- L-Aspartate + 2-Oxoglutarate <=> Oxaloacetate + L-Glutamate (R00355)
- L-Phenylalanine + 2-Oxoglutarate <=> Phenylpyruvate + L-Glutamate (R00694)
- L-Tyrosine + 2-Oxoglutarate <=> 3-(4-Hydroxyphenyl)pyruvate + L-Glutamate (R00734)
- L-Cysteine + 2-Oxoglutarate <=> Mercaptopyruvate + Glutamate (R00896)
- L-Cysteate + 2-Oxoglutarate <=> 3-Sulfopyruvate + L-Glutamate (R02433)
- 3-Sulfino-L-alanine + 2-Oxoglutarate <=> 3-Sulfinylpyruvate + L-Glutamate (R02619)
- L-erythro-4-Hydroxyglutamate + 2-Oxoglutarate <=> (4R)-4-Hydroxy-2-oxoglutarate + L-Glutamate (R05052)

[Pathways]
- Arginine biosynthesis (map00220)
- Alanine, aspartate and glutamate metabolism (map00250)
- Cysteine and methionine metabolism (map00270)
- Arginine and proline metabolism (map00330)
- Tyrosine metabolism (map00350)
- Phenylalanine metabolism (map00360)
- Phenylalanine, tyrosine and tryptophan biosynthesis (map00400)
- Carbon fixation in photosynthetic organisms (map00710)
- Isoquinoline alkaloid biosynthesis (map00950)
- Tropane, piperidine and pyridine alkaloid biosynthesis (map00960)
- Metabolic pathways (map01100)
- Biosynthesis of secondary metabolites (map01110)
- Microbial metabolism in diverse environments (map01120)
- Carbon metabolism (map01200)
- 2-Oxocarboxylic acid metabolism (map01210)
- Biosynthesis of amino acids (map01230)
- Peroxisome - yeast (map04149)

[Modules]
- C4-dicarboxylic acid cycle, phosphoenolpyruvate carboxykinase type (M00170)
- C4-dicarboxylic acid cycle, NAD - malic enzyme type (M00171)

[Functional classification]
- KEGG Orthology (KO) > Brite Hierarchies > Protein families: metabolism > Amino acid related enzymes
- KEGG Orthology (KO) > Brite Hierarchies > Protein families: genetic information processing > Membrane trafficking
- KEGG Orthology (KO) > Brite Hierarchies > Protein families: signaling and cellular processes > Exosome
- Enzymes > 2. Transferases > 2.6  Transferring nitrogenous groups > 2.6.1  Transaminases > 2.6.1.1  aspartate transaminase
- Amino acid related enzymes > Aminotransferase (transaminase) > Class I
- Membrane trafficking > Autophagy > Chaperone mediated autophagy (CMA) > Selective cargos
- Exosome > Exosomal proteins > Exosomal proteins of haemopoietic cells  (B-cell, T-cell, DC-cell, reticulocyte, and mast cell)
- Exosome > Exosomal proteins > Exosomal proteins of other body fluids (saliva and urine)

[Genes in model organisms]
- Homo sapiens (human): GOT1L1, GOT1
- Mus musculus (house mouse): Got1, Got1l1
- Drosophila melanogaster (fruit fly): Got1
- Caenorhabditis elegans (nematode): got-1.2
- Saccharomyces cerevisiae (budding yeast): AAT2
- Arabidopsis thaliana (thale cress): ASP4, ASP3, ASP2
- Rattus norvegicus (rat): Got1, Got1l1
- Danio rerio (zebrafish): got1, got1l1
- Schizosaccharomyces pombe (fission yeast): caa1
- Oryza sativa japonica (Japanese rice): 4325621

[Cross-references]
- GO: 0004069

[References]
- D'Aniello A et al. Amino acids and transaminases activity in ventricular CSF and in brain of normal and Alzheimer patients. Neurosci Lett 388:49-53 (2005) doi:10.1016/j.neulet.2005.06.030
